Reaction: O2 + all-trans-8'-apo-beta-Carotenal <-> all-trans-Retinal + (2E,4E,6E)-2,6-Dimethylocta-2,4,6-trienedial (SABIO-RK)
KEGG Reaction: R09601
Rhea Reaction: 26387 26388 26385 26386
MetaCyc Reaction: RXN-11783

Synechocystis sp.: all-trans-8'-apo-beta-carotenal 15,15'-oxygenase (EC 1.13.11.75), sll1541 (P74334). Source: Retinal biosynthesis in Eubacteria: in vitro characterization of a novel carotenoid oxygenase from Synechocystis sp. PCC 6803 (PMID 15686550).
  O2 + all-trans-8'-apo-beta-Carotenal => (2E,4E,6E)-2,6-Dimethylocta-2,4,6-trienedial + all-trans-Retinal; rate law Michaelis-Menten; recombinant; pH 7, 27 °C; concentration(all-trans-8'-apo-beta-Carotenal) 0 to 7.2e-05 M, concentration(unknown compound) 0.25 mg/ml, Km(all-trans-8'-apo-beta-Carotenal) 2.5e-06 M, Vmax 6.667e-13 mol/s